A KEGG ortholog group

Pathways:
* Oxidative phosphorylation (map00190)
* Metabolic pathways (map01100)
* Two-component system (map02020)

Modules:
* Cytochrome c oxidase, cbb3-type (M00156)

Functional classification:
* Enzymes > 7. Translocases > 7.1  Catalysing the translocation of protons > 7.1.1  Linked to oxidoreductase reactions > 7.1.1.9  cytochrome-c oxidase

The ortholog described above: cytochrome c oxidase cbb3-type subunit I/II
KEGG ortholog K15862
Symbol: ccoNO
EC: 7.1.1.9

Cross-references:
* COG: COG3278 COG2993
* GO: 0004129
* TC: 3.D.4.3

References:
* Ducluzeau AL et al. The cbb3 oxidases are an ancient innovation of the domain bacteria. Mol Biol Evol 25:1158-66 (2008) PMID:18353797
